MNXR108846: m7G5'ppp5'X m7GMP phosphohydrolase

Reaction: N(7)-methyl-GMP + 2 H(+) + Oligonucleotide 5'-diphosphate = 7-Methylguanosine 5'-triphospho-5'-oligonucleotide + H2O
Mass and charge balanced.
Compounds:
- N(7)-methyl-GMP (MNXM1314; chebi:58285), C11H15N5O8P, charge -1, SMILES C[N+]1=CN([C@@H]2O[C@H](COP(=O)([O-])[O-])[C@@H](O)[C@H]2O)C2=C1C(=O)NC(N)=N2
- H(+) (MNXM1; mnx:PROTON), H, charge 1, SMILES [H+]
- Oligonucleotide 5'-diphosphate (MNXM96287; keggC:C16669), C10H19O16P3*2, charge 0, SMILES [*][C@@H]1O[C@H](COP(=O)(O)O[C@H]2[C@@H](O)[C@H]([*])O[C@@H]2COP(=O)(O)OP(=O)(O)O)[C@@H](O)[C@H]1O
- 7-Methylguanosine 5'-triphospho-5'-oligonucleotide (MNXM741508; keggC:C04696), C21H34N5O23P4*2, charge 1, SMILES [*][C@@H]1O[C@H](COP(=O)(O)O[C@H]2[C@@H](O)[C@H]([*])O[C@@H]2COP(=O)(O)OP(=O)(O)OP(=O)(O)OC[C@H]2O[C@@H](N3C=[N+](C)C4=C3N=C(N)NC4=O)[C@H](O)[C@@H]2O)[C@@H](O)[C@H]1O
- H2O (WATER; mnx:WATER), H2O, charge 0, SMILES [H]O[H]
EC numbers: 3.6.1.59 (5'-(N(7)-methyl 5'-triphosphoguanosine)-[mRNA] diphosphatase)

The same reaction in each source database:
- KEGG R04368 (m7G5'ppp5'X m7GMP phosphohydrolase): 7-Methylguanosine 5'-triphospho-5'-oligonucleotide + H2O <=> 7-Methylguanosine 5'-phosphate + Oligonucleotide 5'-diphosphate
